Ortholog: ribonucleases P/MRP protein subunit RPP38
KEGG ortholog K14523
Symbol: RPP38
EC: 3.1.26.5

[Pathways]
- Ribosome biogenesis in eukaryotes (map03008)

[Functional classification]
- KEGG Orthology (KO) > Brite Hierarchies > Protein families: genetic information processing > Ribosome biogenesis
- KEGG Orthology (KO) > Brite Hierarchies > Protein families: genetic information processing > Transfer RNA biogenesis
- KEGG Orthology (KO) > Brite Hierarchies > Protein families: genetic information processing > Mitochondrial biogenesis
- Enzymes > 3. Hydrolases > 3.1  Acting on ester bonds > 3.1.26  Endoribonucleases producing 5'-phosphomonoesters > 3.1.26.5  ribonuclease P
- Ribosome biogenesis > Eukaryotic type > Pre-60S particles > RNases > RNase MRP
- Transfer RNA biogenesis > Eukaryotic type > 5'processing factors > Ribonucrease P
- Mitochondrial biogenesis > Mitochondrial DNA transcription, translation, and replication factors > Mitochondrial transcription and translation factors > RNase MRP

[Genes in model organisms]
- Homo sapiens (human): RPP38
- Mus musculus (house mouse): Rpp38
- Rattus norvegicus (rat): Rpp38
- Danio rerio (zebrafish): rpp38

[Cross-references]
- GO: 0004526

[References]
- Jarrous N et al. Localization in the nucleolus and coiled bodies of protein subunits of the ribonucleoprotein ribonuclease P. J Cell Biol 146:559-72 (1999) PMID:10444065
